A KEGG ortholog group

## Reactions catalysed
C22971 + H2O <=> C22963 + Ethanolamine phosphate (R13399)

## Pathways
Glycosylphosphatidylinositol (GPI)-anchor biosynthesis (map00563)
Metabolic pathways (map01100)

## Modules
GPI-anchor remodeling (M00983)

## Functional classification
KEGG Orthology (KO) > Brite Hierarchies > Protein families: genetic information processing > Membrane trafficking
Membrane trafficking > Endoplasmic reticulum (ER) - Golgi transport > Others > Post-GPI attachment to proteins factors (PGAP)

This ortholog is ethanolamine phosphate phosphodiesterase.
KEGG ortholog K23362
Symbol: MPPE1, PGAP5, CDC1
EC: 3.1.-.-

## Genes in model organisms
Homo sapiens (human): MPPE1
Mus musculus (house mouse): Mppe1
Drosophila melanogaster (fruit fly): PGAP5
Caenorhabditis elegans (nematode): mppe-1
Saccharomyces cerevisiae (budding yeast): CDC1, TED1
Arabidopsis thaliana (thale cress): AT1G53710
Rattus norvegicus (rat): Mppe1
Danio rerio (zebrafish): mppe1
Schizosaccharomyces pombe (fission yeast): ted1, SPOM_SPAC630.12
Oryza sativa japonica (Japanese rice): 4333043, 4340526

## Cross-references
GO: 0034235

## References
Fujita M. [Biosynthesis and remodeling of GPI-anchored proteins]. Seikagaku 85:985-95 (2013)
Vuoristo JT and Ala-Kokko L. cDNA cloning, genomic organization and expression of the novel human metallophosphoesterase gene MPPE1 on chromosome 18p11.2. Cytogenet Cell Genet 95:60-3 (2001) doi:10.1159/000057018
Vazquez HM et al. Cdc1 removes the ethanolamine phosphate of the first mannose of GPI anchors and  thereby facilitates the integration of GPI proteins into the yeast cell wall. Mol Biol Cell 25:3375-88 (2014) doi:10.1091/mbc.E14-06-1033
